Exosome biogenesis
Role of exosomes in viral infections: a narrative review. Roberta Della Marca, et al. Virus Res. 2025 Nov;361(NA). PMC12593684, F1

Exosome biogenesis. Schematic representation of exosome biogenesis, highlighting both the ESCRT-dependent and endosomal sorting complex required for transport (ESCRT)-independent pathways, and detailing the formation of early endosome (EE), late endosome (LE), and multivesicular bodies (MVBs), which contain many intraluminal vesicles (future exosomes). MVBs fuse with the cell plasma membrane to release exosomes outside or with lysosomes, thus being destroyed. Created in BioRender. Zannella, C. (2025) https://BioRender.com/73p9o6j

Text mining of the figure suggests these Homo sapiens genes: TSG101
